Mitochondrial pathway: Cardiolipin synthesis
Species: Homo sapiens
Database: MitoCarta3.0 (Rath et al. 2021, PMID:33174596)
Parent terms: is a Lipid metabolism

Members (16):
- GPAT2 (glycerol-3-phosphate acyltransferase 2, mitochondrial): (outer membrane)
- PRELID1 (PRELI domain containing 1): (intermembrane space)
- PLSCR3 (phospholipid scramblase 3): (inner membrane)
- TRIAP1 (TP53 regulated inhibitor of apoptosis 1): (intermembrane space)
- GPAM (glycerol-3-phosphate acyltransferase, mitochondrial): (membrane)
- CRLS1 (cardiolipin synthase 1): (inner membrane)
- PGS1 (phosphatidylglycerophosphate synthase 1): (inner membrane)
- PNPLA8 (patatin like domain 8, phospholipase A2): (inner membrane)
- AGPAT5 (1-acylglycerol-3-phosphate O-acyltransferase 5): (outer membrane)
- PLD6 (phospholipase D family member 6): (outer membrane)
- HADHA (hydroxyacyl-CoA dehydrogenase trifunctional multienzyme complex subunit alpha): (inner membrane)
- AGPAT4 (1-acylglycerol-3-phosphate O-acyltransferase 4): (outer membrane)
- PRELID3A (PRELI domain containing 3A): (intermembrane space)
- TAFAZZIN (tafazzin, phospholipid-lysophospholipid transacylase): (intermembrane space)
- TAMM41 (TAM41 mitochondrial translocator assembly and maintenance homolog): (inner membrane)
- PTPMT1 (protein tyrosine phosphatase mitochondrial 1): (inner membrane)
